Organism: Ureaplasma urealyticum serovar 10 (strain ATCC 33699 / Western)

Sub-pathway: CTP from cytidine
Step 1 of 3: Uridine kinase, gene udk (UUR10_0339), UniProt B5ZBE2, EC 2.7.1.48
  uridine + ATP = UMP + ADP + H(+) [RHEA:16825]
  cytidine + ATP = CMP + ADP + H(+) [RHEA:24674]
  Location: Cytoplasm
  Evidence for the pathway: by sequence model

Pathway: CTP biosynthesis via salvage pathway (pyrimidine metabolism) in Ureaplasma urealyticum serovar 10 (strain ATCC 33699 / Western).
